MNXR99942: Beta-galactosidase, lysosomal

Reaction: Keratan sulfate II (core 2-linked), degradation product 9 + D-Galactose = Keratan sulfate II (core 2-linked), degradation product 8 + H2O
Not balanced or not checked.
Compounds:
- Keratan sulfate II (core 2-linked), degradation product 9 (MNXM12003; biggM:ksii_core2_deg9)
- D-Galactose (MNXM1364488; biggM:gal), C6H12O6, charge 0, SMILES OC[C@H]1O[C@H](O)[C@H](O)[C@@H](O)[C@H]1O
- Keratan sulfate II (core 2-linked), degradation product 8 (MNXM8809; biggM:ksii_core2_deg8)
- H2O (WATER; mnx:WATER), H2O, charge 0, SMILES [H]O[H]

The same reaction in each source database:
- BiGG GALASE18ly (Beta-galactosidase, lysosomal): D-Galactose + Keratan sulfate II (core 2-linked), degradation product 9 = H2O H2O + Keratan sulfate II (core 2-linked), degradation product 8
